EC 2.4.1.367: ginsenoside 6-O-glucosyltransferase (BRENDA)
Synonyms: UGTPg100
BRENDA pathways: ginsenoside metabolism
MetaCyc pathways: ginsenosides biosynthesis

Protein in Panax ginseng: UGT100 (A0A0K0PVW1) [Lu 2018, Li 2016, Wei 2015]
Natural substrates and products in Panax ginseng: UDP-alpha-D-glucose + protopanaxatriol -> UDP + ginsenoside Rh1 (the enzyme specifically catalyzes the glycosylation of protopanaxatriol at C-6) [Lu 2018]; UDP-alpha-D-glucose + ginsenoside F1 -> UDP + (20S)-ginsenoside Rg1 [Li 2016, Wei 2015]; UDP-alpha-D-glucose + protopanaxatriol -> UDP + ginsenoside Rh1 [Li 2016]; UDP-alpha-D-glucose + (20S)-protopanaxatriol -> UDP + ginsenoside Rh1 [Wei 2015]
KM in Panax ginseng: 0.153 mM for (20S)-protopanaxatriol (at pH 8.0 and 35°C) [Wei 2015]
kcat in Panax ginseng: 9.1 s-1 for (20S)-protopanaxatriol (at pH 8.0 and 35°C) [Wei 2015]
kcat/KM in Panax ginseng: 60 mM-1 s-1 for (20S)-protopanaxatriol (at pH 8.0 and 35°C) [Wei 2015]
Expression in Panax ginseng: up-regulated (treatment with 0.2 mg/l elicitors of the mycelium of Aspergillus niger significantly up-regulates the gene expression of the enzyme) [Li 2016]
Source tissue in Panax ginseng: root (adventitious root) [Li 2016]
Variants in Panax ginseng: A142T (the mutant of isoform UGTPg100 is inactive towards (20S)-protopanaxatriol) [Wei 2015]; G338R (the mutant of isoform UGTPg100 is inactive towards (20S)-protopanaxatriol) [Wei 2015]; L186S (the mutant of isoform UGTPg100 is inactive towards (20S)-protopanaxatriol) [Wei 2015]; W205R (the mutant of isoform UGTPg100 remains active with (20S)-protopanaxatriol) [Wei 2015]
Names used in Panax ginseng: UGTPg100 [Lu 2018, Li 2016, Wei 2015]

References:
[Lu 2018] Lu, J.; Li, J.; Wang, S.; Yao, L.; Liang, W.; Wang, J.; Gao, W. Advances in ginsenoside biosynthesis and metabolic regulation (2018), Biotechnol. Appl. Biochem., 65, 514-522 .
[Li 2016] Li, J.; Liu, S.; Wang, J.; Li, J.; Liu, D.; Li, J.; Gao, W. Fungal elicitors enhance ginsenosides biosynthesis, expression of functional genes as well as signal molecules accumulation in adventitious roots of Panax ginseng C. A. Mey (2016), J. Biotechnol., 239, 106-114 .
[Wei 2015] Wei, W.; Wang, P.; Wei, Y.; Liu, Q.; Yang, C.; Zhao, G.; Yue, J.; Yan, X.; Zhou, Z. Characterization of Panax ginseng UDP-glycosyltransferases catalyzing protopanaxatriol and biosyntheses of bioactive ginsenosides F1 and Rh1 in metabolically engineered yeasts (2015), Mol. Plant, 8, 1412-1424 .